10 reactions in ModelSEED biochemistry, ordered through shared intermediates.

1. rxn00187 | L-Glutamate:ammonia ligase (ADP-forming) | ATP + NH3 + L-Glutamate <=> ADP + Phosphate + L-Glutamine + H+ | EC 6.3.1.2; dG'0 -4.1 +/- 0.6 kcal/mol (openTECR)
2. rxn00256 | acetyl-CoA:oxaloacetate C-acetyltransferase (thioester-hydrolysing) | CoA + H+ + Citrate <=> H2O + Acetyl-CoA + Oxaloacetate | EC 2.3.3.1, 2.3.3.16, 2.3.3.3, 4.1.3.7; dG'0 8.6 +/- 0.5 kcal/mol (openTECR)
3. rxn00974 | citrate hydro-lyase (cis-aconitate-forming) | Citrate <=> H2O + cis-Aconitate | EC 4.2.1.3, 4.2.1.4; dG'0 1.8 +/- 0.1 kcal/mol (openTECR)
4. rxn15280 | isocitrate hydro-lyase (cis-aconitate-forming) | D-threo-Isocitric acid <=> H2O + cis-Aconitate | EC 4.2.1.3; dG'0 0.4 +/- 0.1 kcal/mol (openTECR)
5. rxn15022 | Isocitrate:NADP+ oxidoreductase (decarboxylating) | NADP + D-threo-Isocitric acid <=> NADPH + CO2 + 2-Oxoglutarate | EC 1.1.1.42
6. rxn15056 | Isocitrate:NAD+ oxidoreductase (decarboxylating) | NAD + D-threo-Isocitric acid <=> NADH + CO2 + 2-Oxoglutarate | EC 1.1.1.286, 1.1.1.41
7. rxn19828 | ferredoxin-dependent glutamate synthase | 2 L-Glutamate + 2 Oxidized-ferredoxins <=> 2-Oxoglutarate + L-Glutamine + 2 H+ + 2 Reduced-ferredoxins | EC 1.4.7.1
8. rxn42170 | unnamed reaction | PPi + AMP + H+ => ATP + Phosphate + Pyruvate | EC 2.7.9.1; dG'0 -290.1 +/- 1.5 kcal/mol (dGPredictor)
9. rxn00151 | ATP:pyruvate,phosphate phosphotransferase | ATP + Phosphate + Pyruvate <=> PPi + AMP + Phosphoenolpyruvate + H+ | EC 2.7.9.1; dG'0 3.9 +/- 1.5 kcal/mol (openTECR)
10. rxn20508 | phosphate:oxaloacetate carboxy-lyase (phosphorylating) | Phosphoenolpyruvate + H2CO3 => Phosphate + Oxaloacetate | EC 4.1.1.31; dG'0 -8.3 +/- 1.5 kcal/mol (dGPredictor)

Name of this MetaCyc pathway: L-glutamine biosynthesis III
Classes: L-glutamine Biosynthesis; Proteinogenic Amino Acid Biosynthesis; Amino Acid Biosynthesis
Contains: ammonia assimilation cycle II; L-glutamate biosynthesis V; L-glutamine biosynthesis I